roseoflavin biosynthesis (MetaCyc pathway; reactions matched in BKMS-react)

- CTP-dependent riboflavin kinase (EC 2.7.1.161); riboflavin kinase (EC 2.7.1.26) [Homo sapiens RFK; Mus musculus Rfk; Saccharomyces cerevisiae S288C FMN1; Escherichia coli K-12 ribF; Arabidopsis thaliana FHY; Bacillus subtilis subsp. subtilis str. 168 ribC, ribR]: ATP + riboflavin = ADP + FMN
   note: natural substrates
   ids: KEGG R00549; MetaCyc RIBOFLAVINKIN-RXN; SABIO-RK 277; BRENDA BR47765
- 8-amino-8-demethylriboflavin N,N-dimethyltransferase (EC 2.1.1.343); no enzyme assigned: S-adenosyl-L-methionine + 8-amino-8-demethylriboflavin = S-adenosyl-L-homocysteine + 8-demethyl-8-(methylamino)riboflavin
   note: natural substrates
   ids: MetaCyc RXN-18505; BRENDA BR49885
- no enzyme assigned; 8-amino-8-demethylriboflavin N,N-dimethyltransferase (EC 2.1.1.343): S-adenosyl-L-methionine + 8-demethyl-8-(methylamino)riboflavin = S-adenosyl-L-homocysteine + roseoflavin
   note: natural substrates
   ids: MetaCyc RXN-18504; BRENDA BR49886
- no enzyme assigned; 8-demethyl-8-aminoriboflavin-5'-phosphate synthase (EC 2.6.1.114): 8-demethyl-8-formylriboflavin 5'-phosphate + H2O + acceptor = 8-carboxy-8-demethylriboflavin 5'-phosphate + reduced acceptor
   note: natural substrates, generic
   ids: MetaCyc RXN-18508; BRENDA BR52325
- 8-demethyl-8-aminoriboflavin-5'-phosphate synthase (EC 2.6.1.114); no enzyme assigned: L-glutamate + 8-carboxy-8-demethylriboflavin 5'-phosphate + H2O + 2 acceptor = 2-oxoglutarate + 8-amino-8-demethylriboflavin 5'-phosphate + CO2 + 2 reduced acceptor
   note: natural substrates, generic
   ids: MetaCyc RXN-18507; BRENDA BR52326
- 8-demethyl-8-aminoriboflavin-5'-phosphate synthase (EC 2.6.1.114); no enzyme assigned: FMN + O2 = 8-demethyl-8-formylriboflavin 5'-phosphate + H2O
   note: natural substrates
   ids: MetaCyc RXN-18509; BRENDA BR52324
-  (EC 3.1.3): 8-Amino-8-demethylriboflavin 5'-phosphate + H2O <=> 8-Amino-8-demethylriboflavin + Orthophosphate
   note: natural substrates
   ids: MetaCyc RXN-18506
Gene names in square brackets are Swiss-Prot proteins with that EC number.